# Chlorphentermine
KEGG compound C07559

Properties:
- Formula: C10H14ClN
- Exact mass: 183.0815
- Mol weight: 183.68

Cross-references:
- CAS: 461-78-9
- PubChem: 9762
- NIKKAJI: J5.768A
